MNXR109598: 2,4-dichlorobenzoate:CoA ligase

Reaction: diphosphate + 2,4-dichlorobenzoyl-CoA + AMP = ATP + CoA + 2,4-dichlorobenzoate
Mass and charge balanced.
Compounds:
- diphosphate (MNXM11; chebi:33019), HO7P2, charge -3, SMILES [H]OP(=O)([O-])OP(=O)([O-])[O-]
- 2,4-dichlorobenzoyl-CoA (MNXM3154; chebi:57329), C28H34Cl2N7O17P3S, charge -4, SMILES CC(C)(COP(=O)([O-])OP(=O)([O-])OC[C@H]1O[C@@H](N2C=NC3=C2N=CN=C3N)[C@H](O)[C@@H]1OP(=O)([O-])[O-])[C@@H](O)C(=O)NCCC(=O)NCCSC(=O)C1=CC=C(Cl)C=C1Cl
- AMP (MNXM728294; chebi:456215), C10H12N5O7P, charge -2, SMILES NC1=NC=NC2=C1N=CN2[C@@H]1O[C@H](COP(=O)([O-])[O-])[C@@H](O)[C@H]1O
- ATP (MNXM3; chebi:30616), C10H12N5O13P3, charge -4, SMILES NC1=NC=NC2=C1N=CN2[C@@H]1O[C@H](COP(=O)([O-])OP(=O)([O-])OP(=O)([O-])[O-])[C@@H](O)[C@H]1O
- CoA (MNXM727276; chebi:57287), C21H32N7O16P3S, charge -4, SMILES CC(C)(COP(=O)([O-])OP(=O)([O-])OC[C@H]1O[C@@H](N2C=NC3=C2N=CN=C3N)[C@H](O)[C@@H]1OP(=O)([O-])[O-])[C@@H](O)C(=O)NCCC(=O)NCCS
- 2,4-dichlorobenzoate (MNXM9763; chebi:28995), C7H3Cl2O2, charge -1, SMILES O=C([O-])C1=C(Cl)C=C(Cl)C=C1
EC numbers: 6.2.1; 6.2.1.-

The same reaction in each source database:
- KEGG R05451 (2,4-dichlorobenzoate:CoA ligase): CoA + ATP + 2,4-Dichlorobenzoate <=> Diphosphate + 2,4-Dichlorobenzoyl-CoA + AMP
- MetaCyc RXN-16776: 2,4-dichlorobenzoate + coenzyme A + ATP = 2,4-dichlorobenzoyl-CoA + AMP + diphosphate
- ModelSEED rxn03751 (2,4-dichlorobenzoate:CoA ligase; 2,4-Dichlorobenzoate:CoA ligase; R05451): ATP + CoA + 2,4-Dichlorobenzoate = PPi + AMP + H+ + 2,4-Dichlorobenzoyl-CoA
